Organism: Histophilus somni (strain 2336) (Haemophilus somnus)

Sub-pathway: ADP-L-glycero-beta-D-manno-heptose from D-glycero-beta-D-manno-heptose 7-phosphate
Step 4 of 4: ADP-L-glycero-D-manno-heptose-6-epimerase, gene hldD (HSM_0397), UniProt B0UWU3, EC 5.1.3.20
  ADP-D-glycero-beta-D-manno-heptose = ADP-L-glycero-beta-D-manno-heptose [RHEA:17577]
  Cofactors: NADP(+)
  Function: Catalyzes the interconversion between ADP-D-glycero-beta-D-manno-heptose and ADP-L-glycero-beta-D-manno-heptose via an epimerization at carbon 6 of the heptose.
  Evidence for the pathway: by sequence model

Pathway: ADP-L-glycero-beta-D-manno-heptose biosynthesis (nucleotide-sugar biosynthesis) in Histophilus somni (strain 2336) (Haemophilus somnus).
